Pathway figure: Plant peroxisomal solute transporter proteins
Paper: Plant peroxisomal solute transporter proteins. Lennart Charton, et al. J Integr Plant Biol. 2019 Jul;61(7):817-835. PMC6767901, Figure 1

Caption: Scheme of a plant cell presenting the known peroxisomal transporter and channel proteins connecting peroxisomal metabolism with that of the cell Based on the proposed transport mechanism, the peroxisomal ABC transporter CTS import acyl‐CoA esters into the peroxisomes. During this import process, the substrates is hydrolyzed to fatty acids and CoA and released into the peroxisomal matrix. Such a transport mode requires the intra‐peroxisomal ATP‐dependent re‐esterification to CoA for fatty acid activation. The peroxisomal ATP carrier PNC import cytosolic ATP in exchange with AMP, which is produced during fatty acid activation. ATP is also required for other ATP‐dependent reaction inside peroxisomes, including auxin biosynthesis, protein phosphorylation and mevalonate pathway. NAD‐dependent reactions inside peroxisomes, like fatty acid oxidation, depend on the import of NAD from the cytosol catalyzed by the peroxisomal NAD carrier PXN. The exchange partner for the NAD uptake is generated by peroxisomal NADH hydrolysis. NAD can be phosphorylated to NADPH, which is the cofactor for NADP‐dependent ICDH and the OPPP enzymes G6PDH and 6‐PGDH. In addition, peroxisomes require a peroxisomal CoA carrier (PCC) mediating the uptake of CoA, which has not been identified for plant peroxisomes. If the CoA is cleaved off at the cytosolic side of the peroxisomal membrane during the transport of acyl‐CoA, the peroxisomal CoA carrier imports cytosolic CoA into peroxisomes required for fatty acid activation. Peroxisomal CoA is also used to remove acetyl‐CoA from the fatty acyl chain in the last step of β‐oxidation, whereas the glyoxylate cycle produces free CoA. To regulate CoA homeostasis, CoA can be hydrolyzed to PAP or 4‐PP, which are suitable counter‐exchange substrates for the CoA import. The further hydrolysis of PAP yields AMP, another putative export substrate for the peroxisomal CoA carrier. Other intermediates of the peroxisomal metabolism, such as organic acids, might be shuttled via the peroxisomal channel protein called PMP22 across the peroxisomal membrane. Pex11 as a second channel might be involved in the uptake of free fatty acids into the peroxisomes, as a redundant system to the peroxisomal ABC transporter. Other compartments of a plant cell, like plastids and mitochondria, possess a large variety of transporter and channel proteins for shuttling metabolites across their bilayer membranes, including the outer envelope proteins OEPs, plastidial MCF‐type carriers, plastidial PMP22‐type channels, voltage‐dependent anion channels (VDACs), mitochondrial MCF carriers, and mitochondrial PMP22‐type channels. Abbreviations: PAP, 3’,5’‐ADP; 4‐PP, 4‐Phosphopantetheine; OAA, oxaloacetate; 2‐OG, 2‐oxoglutarate; ICDH, isocitrate dehydrogenase; G6PDH, glucose‐6‐phopshate dehydrogenase; 6‐PGDH, 6‐phosphogluconate dehydrogenase; OEM, outer envelope membrane; IEM, inner envelope membrane; OMM, outer mitochondrial membrane; IMM, inner mitochondrial membrane; IMS, intermembrane space.
